Naronapride
KEGG drug group DG01335

Class
Gastrointestinal agent
DG01763  Propulsive

Members
D09933  Naronapride (USAN/INN)
D09934  Naronapride dihydrochloride (USAN)
